Pathway figure: HBsAg induces the HCC tumorigenesis by promoting proliferation
Paper: Hepatitis B surface antigen: carcinogenesis mechanisms and clinical implications in hepatocellular carcinoma. Bingyan Hao, et al. Exp Hematol Oncol. 2025;14(NA). PMC11938626, F2
Possible Homo sapiens genes, matched automatically to the figure's text: RAF1, SRC, GSK3B, APC, CTNNB1, CCND1, NDUFA13

Caption: HBsAg induces the HCC tumorigenesis by promoting proliferation. After HBV infects hepatocytes, the envelope protein produced induces more active cell proliferation through multiple intracellular signal transduction pathways to promote HCC tumorigenesis, including: a activate the Src/PI3K/Akt pathway through proximal stimulation of PKCα/Raf1 signaling; b upregulate cyclin D1 and c-Myc through increasing the expression of LEF-1 in the WNT signaling pathway; c upregulate long non-coding RNA through the activation of the NF-κB signaling pathway; d trigger the PKC-dependent activation of the c-Raf-1/MEK/Erk 2 signaling pathway to regulate the AP-1; e induce autophagy and NF-κB activation. PI3K, phosphoinositide-3-kinase; PKC, protein kinase C; LEF-1, lymphoid enhancer-binding factor 1; MEK, mitogen-activated extracellular signal-regulated kinase; Erk 2, extracellular signal-regulated kinase 2; AP-1, activator protein 1
